ALG9 (SGD:S000005163)
Organism: Saccharomyces cerevisiae S288C
Type: Gene Ontology causal activity model

Annotated activities:
- ALG9 has dol-P-Man:Man(6)GlcNAc(2)-PP-Dol alpha-1,2-mannosyltransferase activity [direct assay: PMID 15987956]
- ALG9 has dol-P-Man:Man(8)GlcNAc(2)-PP-Dol alpha-1,2-mannosyltransferase activity [direct assay: PMID 15987956]
- ALG9 has mannosyltransferase activity [mutant phenotype: PMID 8692962]
- ALG9 acts in glycoprotein biosynthetic process [mutant phenotype: PMID 8692962]
- ALG9 acts in protein N-linked glycosylation [direct assay: PMID 15987956]
- ALG9 acts in dolichol-linked oligosaccharide biosynthetic process [mutant phenotype: PMID 15987956]
Other statements:
- ALG9 (located in endoplasmic reticulum) [high throughput direct assay: PMID 26928762]